Pathway figure: Schematic diagram illustrating four possible pathways for NAD biosynthesis
Paper: The role of NAD biosynthesis in plant development and stress responses. Shin-nosuke Hashida, et al. Ann Bot. 2009 Apr;103(6):819-824. PMC2707885, F1

Caption: Schematic diagram illustrating four possible pathways for NAD biosynthesis. The diagram summarizes current knowledge on plants, mainly Arabidopsis, and mammals (uniquely the two-step salvage pathway). Arabidopsis produces NaMN using a combination of the de-novo pathway (pink background) and the four-step salvage pathway (blue background). Synthesis of NAD from NaMN through NaAD is common to both pathways, here designated the ‘common pathway’ (green background). The mammalian two-step salvage pathway is also shown (purple background). Enzymatic properties of Arabidopsis NMNAT make feasible both the catalysis of NaMN to NaAD in the common pathway and of NMN to NAD in the two-step salvage pathway. Metabolites unidentified in Arabidopsis are ringed by a dashed line. Thin arrows indicate metabolic conversion in NAD biosynthesis and the thick arrows indicate NAD degradation and consequent Nam production by PARPs or NAD glycohydrolases and NMN production by Nudix hydrolases. Abbreviations: Asp, aspartate; FAD, flavin adenine dinucleotide; DHAP, dihydroxyacetone phosphate; Qa, quinolinate; PRPP, 5′-phosphoribosyl-1′-pyrophosphate; Ppi, pyrophosphate; NaMN, nicotinate mononucleotide; NaAD, nicotinate adenine dinucleotide; Gln, glutamine; Glu, glutamate; (c)ADPR, (cyclic)ADP-ribose; PRO, protein; Acetyl-H, acetylated histone; Nam, nicotinamide; NMN, nicotinamide mononucleotide; Na, nicotinate; R1P, ribose 1-phosphate; Pi, phosphate; NaR, nicotinate riboside; QPRT, quinolinate phosphoribosyltransferase; NMNAT, nicotinate (and/or nicotinamide) mononucleotide adenylyltransferase; NADS, NAD synthetase; NAD ppase, NAD pyrophosphatase; NADase, NAD glycohydrolase (NAD nucleosidase); PARP, poly(ADP-ribose)polymerase; SRT2, homologues of the yeast Silent Information Regulator 2 protein; NPRT, nicotinamide phosphoribosyltransferase; NIC, nicotinamidase; NaPRT, nicotinate phosphoribosyltransferase; NuP, nucleoside phosphorylase; NaRK, nicotinate riboside kinase.
